Reaction: succinyl-CoA:glycine C-succinyltransferase (decarboxylating)
KEGG reaction R00830

[Equation]
Succinyl-CoA + Glycine <=> 5-Aminolevulinate + CoA + CO2

[Compounds]
CoA (C00010, C21H36N7O16P3S)
CO2 (C00011, CO2)
Glycine (C00037, C2H5NO2)
Succinyl-CoA (C00091, C25H40N7O19P3S)
5-Aminolevulinate (C00430, C5H9NO3)

[Substrate-product pairs]
CoA / Succinyl-CoA (RC00004)
Glycine / 5-Aminolevulinate (RC02815)

[Pathways]
Glycine, serine and threonine metabolism (map00260)
Porphyrin metabolism (map00860)
Metabolic pathways (map01100)
Biosynthesis of secondary metabolites (map01110)
Biosynthesis of cofactors (map01240)

[Modules]
Heme biosynthesis, animals and fungi, glycine => heme (M00868)

[Enzymes]
5-aminolevulinate synthase (EC 2.3.1.37)

[Orthologs]
5-aminolevulinate synthase (ALAS, K00643): human ALAS1, ALAS2; budding yeast HEM1

[Cross-references]
RHEA: 12924
